larp7 (ZFIN:ZDB-GENE-030131-6896)
GO-CAM causal activity model. Organism: Danio rerio.

Annotated activities:
- larp7 acts causally upstream of or within regulation of cardiac muscle cell proliferation [genetic interaction: PMID 26542022]
- larp7 acts causally upstream of or within cardiac muscle tissue regeneration [genetic interaction: PMID 26542022]